A pathway in Bos taurus.

Steps of the pathway (the order is not curated; it follows the arrows of the diagram):
1. Arachidonic acid => PGI2 (catalysed by COII (COX2))
2. PGI2 => PGI2
3. PGI2 stimulates PTGIR [nucleus]
4. Ca²⁺ [endoplasmic reticulum] -> Ca²⁺ channel [endoplasmic reticulum]
5. Ca²⁺ [endoplasmic reticulum] -> IP3R [endoplasmic reticulum]
6. Ca²⁺ channel [endoplasmic reticulum] -> Ca²⁺
7. Ca²⁺ stimulates COII (COX2)
8. Ca²⁺ stimulates NOS3
9. Ca²⁺ stimulates EDHF
10. K⁺ channel [nucleus] => K⁺ [nucleus]
11. K⁺ [nucleus] -| Ca²⁺ channel [nucleus]
12. Ca²⁺ channel [nucleus] -> Ca²⁺ [endoplasmic reticulum]
13. Ca²⁺ [endoplasmic reticulum] -> PMCA [nucleus]
14. Ca²⁺ [endoplasmic reticulum] -> ATP2A2 [endoplasmic reticulum]
15. PMCA [nucleus] -> Ca²⁺ [nucleus]
16. ATP2A2 [endoplasmic reticulum] -> Ca²⁺ [endoplasmic reticulum]
17. IP3R [endoplasmic reticulum] binds Ca²⁺ [endoplasmic reticulum]
18. IP3R [endoplasmic reticulum] -> Ca²⁺
19. Ca²⁺ => Ca²⁺ channel
20. Ca²⁺ channel => Ca²⁺
21. L-Arginine cleaves NO (catalysed by NOS3; this step cleaves Citrulline)
22. NO -> NO
23. NO -> NO [nucleus]
24. NO [nucleus] -> NO [nucleus]
25. NO [nucleus] stimulates sGC [nucleus]
26. GNG13 stimulates PLCB1
27. PLCB1 catalyses PIP2
28. PIP2 cleaves IP3
29. PIP2 cleaves DAG
30. IP3 binds IP3R [endoplasmic reticulum]
31. DAG stimulates PRKCA
32. PRKCA stimulates Ca²⁺ channel
33. K⁺ => K⁺ channel [nucleus]
34. GNA15 [nucleus] stimulates PLCB1 [nucleus]
35. PIP2 [nucleus] cleaves DAG [nucleus]
36. PIP2 [nucleus] cleaves IP3 [nucleus] (catalysed by PLCB1 [nucleus])
37. DAG [nucleus] stimulates PRKCA [nucleus]
38. PRKCA [nucleus] stimulates RAF1 [nucleus]
39. PRKCA [nucleus] -| CNN1 [nucleus] (Inhibition by phosphorylation)
40. RAF1 [nucleus] stimulates MAP2K1 [nucleus]
41. MAP2K1 [nucleus] stimulates MAPK1 [nucleus]
42. MAPK1 [nucleus] -| CAD [nucleus] (Inhibition by phosphorylation)
43. IP3 [nucleus] binds IP3R [endoplasmic reticulum]
44. (GNAS, GNB5, GNG13) stimulates ADCY10 [nucleus]
45. ATP [nucleus] => cAMP [nucleus] (catalysed by ADCY10 [nucleus])
46. cAMP [nucleus] stimulates RIIAD1 [nucleus]
47. RIIAD1 [nucleus] -| MYLK [nucleus] (inhibition by phosphorylation and thereby preventing association with CaM)
48. MYLK [nucleus] stimulates MYL1 [nucleus] (stimulation by phosphorylation)
49. CaM [nucleus] stimulates MYLK [nucleus] (also taking part, side not shown in the drawing: Ca²⁺ [endoplasmic reticulum])
50. GTP [nucleus] => cGMP [nucleus] (catalysed by sGC [nucleus])
51. cGMP [nucleus] stimulates PMCA [nucleus]
52. cGMP [nucleus] stimulates ATP2A2 [endoplasmic reticulum]
53. cGMP [nucleus] -| Ca²⁺ channel [nucleus]
54. (GNAI1, GNB5, GNG13) -| ADCY10 [nucleus]
55. GNAS [nucleus] stimulates ADCY10 [nucleus]
56. Ca²⁺ => Ca²⁺ channel [nucleus]
57. CT (LOC514876) stimulates CALCRL [nucleus]
58. K⁺ -> K⁺ (this step stimulates vesicle; dashed line)
59. K⁺ -> K⁺ (dashed line)
60. NPY stimulates NPY1R [nucleus]
61. Pre-pro ET1 RNA [nucleus] -> Pre-pro ET1
62. Pre-pro ET1 cleaves Big ET1 (catalysed by Furin-like protease)
63. Big ET1 cleaves EDN1 (catalysed by ECE1)
64. EDN1 -> EDN1
65. EDN1 stimulates EDNRB
66. EDN1 stimulates EDNRB [nucleus]
67. EDN1 stimulates EDNRA [nucleus]

Also drawn, without a connecting line: ADRA1A [nucleus]; ADRB1 [nucleus]; RAMP1 [nucleus]; K⁺; CT (LOC514876) [vesicle]; NPY [vesicle]

Gene products (31): RAMP1, NPY1R, LOC514876, ATP2A2, RIIAD1, ADCY10, COX2, ADRA1A, NPY, CALCRL, PTGIR, NOS3, EDN1, ECE1, CNN1, PRKCA, GNA15, MYL1, MAP2K1, EDNRA, MYLK, MAPK1, EDNRB, RAF1, PLCB1, CAD, GNB5, GNG13, GNAS, ADRB1, GNAI1

Small molecules: GTP, L-Arginine, K⁺, cGMP, NO, ATP, cAMP, Citrulline, Arachidonic acid, PGI2, IP3, DAG, Ca²⁺, PIP2

This is the pathway: Endothelin pathways
Bos taurus pathway, WikiPathways WP3246
This pathway was inferred from Homo sapiens pathway WP2197 with a 79.0% conversion rate.
Classified as: benign essential hypertension; G protein mediated signaling pathway via Galphaq family; smooth muscle cell; blood vessel endothelial cell; Ras superfamily mediated signaling pathway; endothelin signaling pathway; G protein mediated signaling pathway via Galphas family; G protein mediated signaling pathway via Galphai family; hypertension; calcium/calmodulin dependent signaling pathway

Endothelin-1 is a bicyclic 21 amino acid peptide, produced primarily in the endothelium. It is a potent stimulus of long-lasting and persistent vasoconstriction. It also has a role as a stimulus of inflammation, oxidative stress and cellular proliferation.

Diagram labels: Endothelial cell; Cellular growth and survival; Vasocontriction; Smooth muscle cell; Sensory motor nerve; Sympathic nerve
Notes on components:
- ADCY10: adenylate cyclase
- PTGIR: Prostaglandin I2 Receptor
- CNN1: Calponin; tonically inhibits the ATPase activity of myosin in smooth muscle
- MYL1: myosine light chain
- CAD: Calmodulin binding protein; tonically inhibits the ATPase activity of myosin in smoothe muscle; mediating factor for Ca2+ dependent inhibition of smooth muscle contraction